Pathway: 3-deoxy-D-manno-octulosonate biosynthesis
Organism: Methylobacillus flagellatus (strain ATCC 51484 / DSM 6875 / VKM B-1610 / KT)

Class: Carbohydrate biosynthesis

Sub-pathway: 3-deoxy-D-manno-octulosonate from D-ribulose 5-phosphate
Step 2 of 3: 2-dehydro-3-deoxyphosphooctonate aldolase, gene kdsA (Mfla_1910), UniProt Q1H010, EC 2.5.1.55
  D-arabinose 5-phosphate + phosphoenolpyruvate + H2O = 3-deoxy-alpha-D-manno-2-octulosonate-8-phosphate + phosphate [RHEA:14053]
  Location: Cytoplasm
  Evidence for the pathway: by sequence model
